F igure  5.—
Roles of RAD6 Epistasis Group Members in Spontaneous Polζ-Dependent Translesion Synthesis in Saccharomyces cerevisiae. Brenda K. Minesinger, et al. Genetics. 2005 Apr;169(4):1939-1955. PMC1449579, F5

Proposed three-pathway model for spontaneous lesion bypass by RAD6 epistasis group members. Bypass of spontaneous damage (indicated as X) can be processed by Rad6-Rad18-controlled or Rad5-controlled error-prone pathways, which have overlapping specificities for lesion bypass. The Rad18-controlled error-prone pathway requires simultaneous K127 sumoylation and K164 ubiquitination of PCNA, whereas the Rad5-controlled error-prone pathway requires simultaneous sumoylation of both K164 and K127 of PCNA. Mms2 is not required for the Rad5-dependent error-prone arm. An error-free pathway is composed of Rad6, Rad18, Rad5, Mms2, and Ubc13 and requires multi-ubiquitination of K164 of PCNA. SUMO is depicted as an open circle; ubiquitin is depicted as a solid circle. See text for details.

Automatic matches of the figure's words to Homo sapiens gene names (unchecked): SRS2, RAD18, PCNA, POLG
